Curated chemical-gene interactions, Comparative Toxicogenomics Database
Organism: Gallus gallus

Effects on cell and tissue processes:
- Enalapril inhibits the reaction [the compound results in increased cell death], in Telencephalon, Neurons, Cells, Cultured (PMID 10408248)
- the compound results in increased cell death, in Telencephalon, Neurons, Cells, Cultured (PMID 10408248)
- moexipril inhibits the reaction [the compound results in increased cell death], in Telencephalon, Neurons, Cells, Cultured (PMID 10408248)
- Enalapril inhibits the reaction [the compound results in increased response to oxidative stress], in Telencephalon, Neurons, Cells, Cultured (PMID 10408248)
- the compound results in increased response to oxidative stress, in Telencephalon, Neurons, Cells, Cultured (PMID 10408248)
- moexipril inhibits the reaction [the compound results in increased response to oxidative stress], in Telencephalon, Neurons, Cells, Cultured (PMID 10408248)

Compound: Ferric Compounds (MeSH D005290)
